MNXR121338: reaction in the MetaNetX namespace

Reaction: 2-O-D-alanyl-1-O-phosphatidylglycerol (MNXM162737) + (2-Glc-Rib-ol)n-Rib-ol-P-Gro-P-ManNAc-GlcNAc-PP-undecaprenol (MNXM163615) = polyisoprenyl-wall teichoic acid (B. subtilis W23) (MNXM165077) + phosphatidylglycerol 12:0 (MNXM730279)
Not balanced or not checked.
Compounds:
- 2-O-D-alanyl-1-O-phosphatidylglycerol (MNXM162737; metacycM:1-Phosphatidyl-2-O-D-Ala-Glycerol), C11H18NO11P*2, charge 0, SMILES [*]C(=O)OC[C@H](COP(=O)([O-])OC[C@H](CO)OC(=O)[C@@H](C)[NH3+])OC([*])=O
- (2-Glc-Rib-ol)n-Rib-ol-P-Gro-P-ManNAc-GlcNAc-PP-undecaprenol (MNXM163615; metacycM:CPD-19309), C85H141N2O33P4*, charge -4, SMILES [*]C[C@H](O)[C@H](O)[C@@H](COP(=O)([O-])OC[C@@H](O)COP(=O)([O-])O[C@H]1[C@H](O)[C@H](NC(C)=O)[C@H](OC2[C@@H](CO)O[C@H](OP(=O)([O-])OP(=O)([O-])OC/C=C(/C)CC/C=C(/C)CC/C=C(/C)CC/C=C(/C)CC/C=C(/C)CC/C=C(/C)CC/C=C(/C)CC/C=C(/C)CC/C=C(\C)CC/C=C(\C)CCC=C(C)C)[C@H](NC(C)=O)[C@H]2O)O[C@@H]1CO)O[C@@H]1O[C@H](CO)[C@@H](O)[C@H](O)[C@H]1O
- polyisoprenyl-wall teichoic acid (B. subtilis W23) (MNXM165077; metacycM:CPD-19310), C88H147N3O34P4*, charge -3, SMILES [*]C[C@H](OC(=O)[C@@H](C)[NH3+])[C@H](O)[C@@H](COP(=O)([O-])OC[C@@H](O)COP(=O)([O-])O[C@H]1[C@H](O)[C@H](NC(C)=O)[C@H](OC2[C@@H](CO)O[C@H](OP(=O)([O-])OP(=O)([O-])OC/C=C(/C)CC/C=C(/C)CC/C=C(/C)CC/C=C(/C)CC/C=C(/C)CC/C=C(/C)CC/C=C(/C)CC/C=C(/C)CC/C=C(\C)CC/C=C(\C)CCC=C(C)C)[C@H](NC(C)=O)[C@H]2O)O[C@@H]1CO)O[C@@H]1O[C@H](CO)[C@@H](O)[C@H](O)[C@H]1O
- phosphatidylglycerol 12:0 (MNXM730279; chebi:73879), C8H13O10P*2, charge 0, SMILES [*]C(=O)OC[C@H](COP(=O)(O)OC[C@@H](O)CO)OC([*])=O
EC numbers: 2.3.1.M32

The same reaction in each source database:
- MetaCyc RXN-18018: 2-O-D-alanyl-1-O-phosphatidylglycerol + (2-Glc-Rib-ol)n-Rib-ol-P-Gro-P-ManNAc-GlcNAc-PP-undecaprenol => a phosphatidylglycerol + polyisoprenyl-wall teichoic acid (B. subtilis W23)
